Curated chemical-gene interactions, Comparative Toxicogenomics Database
Organism: Rattus norvegicus

Effects on cell and tissue processes:
- [bisphenol S affects carbohydrate metabolic process] which affects the metabolism of the compound, in Serum (PMID 32203925)
- [bisphenol S affects carbohydrate metabolic process] which affects the metabolism of the compound, in Urine (PMID 32203925)

Compound: Sugars (MeSH D000073893)
